UMP biosynthesis via de novo pathway in Streptococcus equi subsp. equi (strain 4047)

Class: Pyrimidine metabolism

Member: Putative dihydroorotate dehydrogenase A (fumarate), gene pyrD (SEQ_0655), UniProt C0M8R7, EC 1.3.98.1
  (S)-dihydroorotate + fumarate = orotate + succinate [RHEA:30059]
  Cofactors: FMN
  Location: Cytoplasm

Sub-pathway: (S)-dihydroorotate from bicarbonate
Step 1 of 3: Carbamoyl phosphate synthase large chain, gene carB (SEQ_1313), UniProt C0M756, EC 6.3.4.16, 6.3.5.5
  hydrogencarbonate + L-glutamine + 2 ATP + H2O = carbamoyl phosphate + L-glutamate + 2 ADP + phosphate + 2 H(+) [RHEA:18633]
  hydrogencarbonate + NH4(+) + 2 ATP = carbamoyl phosphate + 2 ADP + phosphate + 2 H(+) [RHEA:18029]
  Cofactors: Mg(2+), Mn(2+)
  Function: Large subunit of the glutamine-dependent carbamoyl phosphate synthetase (CPSase). CPSase catalyzes the formation of carbamoyl phosphate from the ammonia moiety of glutamine, carbonate, and phosphate donated by ATP, constituting the first step of 2 biosynthetic pathways, one leading to arginine and/or urea and the other to pyrimidine nucleotides. The large subunit (synthetase) binds the substrates ammonia (free or transferred from glutamine from the small subunit), hydrogencarbonate and ATP and carries out an ATP-coupled ligase reaction, activating hydrogencarbonate by forming carboxy phosphate which reacts with ammonia to form carbamoyl phosphate.
  Evidence for the pathway: by sequence model
Step 2 of 3: Aspartate carbamoyltransferase catalytic subunit, gene pyrB (SEQ_1315), UniProt C0M758, EC 2.1.3.2
  carbamoyl phosphate + L-aspartate = N-carbamoyl-L-aspartate + phosphate + H(+) [RHEA:20013]
  Function: Catalyzes the condensation of carbamoyl phosphate and aspartate to form carbamoyl aspartate and inorganic phosphate, the committed step in the de novo pyrimidine nucleotide biosynthesis pathway.
  Evidence for the pathway: by sequence model

Sub-pathway: UMP from orotate
Step 2 of 2: Orotidine 5'-phosphate decarboxylase, gene pyrF (SEQ_1350), UniProt C0M7X0, EC 4.1.1.23
  orotidine 5'-phosphate + H(+) = UMP + CO2 [RHEA:11596]
  Function: Catalyzes the decarboxylation of orotidine 5'-monophosphate (OMP) to uridine 5'-monophosphate (UMP).
  Evidence for the pathway: by sequence model
